RHEA:33627: decanoate + ATP + CoA = decanoyl-CoA + AMP + diphosphate

Left side:
- decanoate: CHEBI:27689; formula C10H19O2, charge -1; SMILES CCCCCCCCCC(=O)[O-]
- ATP [ATP(4−)]: CHEBI:30616; formula C10H12N5O13P3, charge -4; SMILES Nc1ncnc2c1ncn2[C@@H]1O[C@H](COP(=O)([O-])OP(=O)([O-])OP(=O)([O-])[O-])[C@@H](O)[C@H]1O
- CoA [coenzyme A(4−)]: CHEBI:57287; formula C21H32N7O16P3S, charge -4; SMILES CC(C)(COP(=O)([O-])OP(=O)([O-])OC[C@H]1O[C@@H](n2cnc3c(N)ncnc32)[C@H](O)[C@@H]1OP(=O)([O-])[O-])[C@@H](O)C(=O)NCCC(=O)NCCS
Right side:
- decanoyl-CoA [decanoyl-CoA(4−)]: CHEBI:61430; formula C31H50N7O17P3S, charge -4; SMILES CCCCCCCCCC(=O)SCCNC(=O)CCNC(=O)[C@H](O)C(C)(C)COP(=O)([O-])OP(=O)([O-])OC[C@H]1O[C@@H](n2cnc3c(N)ncnc32)[C@H](O)[C@@H]1OP(=O)([O-])[O-]
- AMP [adenosine 5'-monophosphate(2−)]: CHEBI:456215; formula C10H12N5O7P, charge -2; SMILES Nc1ncnc2c1ncn2[C@@H]1O[C@H](COP(=O)([O-])[O-])[C@@H](O)[C@H]1O
- diphosphate [diphosphate(3−)]: CHEBI:33019; formula HO7P2, charge -3; SMILES O=P([O-])([O-])OP(=O)([O-])O
Reaction SMILES (left to right): CCCCCCCCCC(=O)[O-].NC1=NC=NC2=C1N=CN2[C@@H]1O[C@H](COP(=O)([O-])OP(=O)([O-])OP(=O)([O-])[O-])[C@@H](O)[C@H]1O.CC(C)(COP(=O)([O-])OP(=O)([O-])OC[C@H]1O[C@@H](N2C=NC3=C2N=CN=C3N)[C@H](O)[C@@H]1OP(=O)([O-])[O-])[C@@H](O)C(=O)NCCC(=O)NCCS>>CCCCCCCCCC(=O)SCCNC(=O)CCNC(=O)[C@H](O)C(C)(C)COP(=O)([O-])OP(=O)([O-])OC[C@H]1O[C@@H](N2C=NC3=C(N)N=CN=C32)[C@H](O)[C@@H]1OP(=O)([O-])[O-].NC1=NC=NC2=C1N=CN2[C@@H]1O[C@H](COP(=O)([O-])[O-])[C@@H](O)[C@H]1O.O=P([O-])([O-])OP(=O)([O-])O
Status: approved, chemically balanced.
Gene Ontology function: GO:0102391 decanoate-CoA ligase activity
Specific form of: a medium-chain fatty acid + ATP + CoA = a medium-chain fatty acyl-CoA + AMP + diphosphate (RHEA:48340)

Enzymes curated in Swiss-Prot (23 proteins, 10 organisms):
- Arabidopsis thaliana (Mouse-ear cress): 4CLL5, Peroxisomal OPC-8:0-CoA ligase 1 (Q84P21; physiological direction left-to-right; experimental; PMID:18267944); 4CLL9, 4-coumarate--CoA ligase-like 9 (Q84P23; physiological direction left-to-right; experimental; PMID:18267944); LACS7, Long chain acyl-CoA synthetase 7, peroxisomal (Q8LKS5; physiological direction left-to-right; experimental; PMID:12366803)
- Bos taurus (Bovine): ACSM1, Acyl-coenzyme A synthetase ACSM1, mitochondrial (Q9BEA2; physiological direction left-to-right; experimental; PMID:11382754)
- Escherichia coli (strain K12): fadD, Long-chain-fatty-acid--CoA ligase (P69451; physiological direction left-to-right; experimental; PMID:15213221)
- Homo sapiens (Human): ACSM4, Acyl-coenzyme A synthetase ACSM4, mitochondrial (P0C7M7; physiological direction left-to-right; by similarity); ACSM1, Acyl-coenzyme A synthetase ACSM1, mitochondrial (Q08AH1; physiological direction left-to-right; experimental; PMID:10434065); ACSM2A, Acyl-coenzyme A synthetase ACSM2A, mitochondrial (Q08AH3; physiological direction left-to-right; by similarity); ACSM2B, Acyl-coenzyme A synthetase ACSM2B, mitochondrial (Q68CK6; physiological direction left-to-right; experimental; PMID:10434065); ACSL6, Long-chain-fatty-acid--CoA ligase 6 (Q9UKU0; physiological direction left-to-right; by similarity)
- Mus musculus (Mouse): Acsm4, Acyl-coenzyme A synthetase ACSM4, mitochondrial (Q80W40; physiological direction left-to-right; by similarity); Acsm2, Acyl-coenzyme A synthetase ACSM2, mitochondrial (Q8K0L3; physiological direction left-to-right; by similarity); Acsm1, Acyl-coenzyme A synthetase ACSM1, mitochondrial (Q91VA0; physiological direction left-to-right; experimental; PMID:11470804, PMID:12709059); Acsl6, Long-chain-fatty-acid--CoA ligase 6 (Q91WC3; physiological direction left-to-right; by similarity)
- Mycobacterium avium: mig, Medium-chain acyl-CoA ligase Mig (O33855; physiological direction left-to-right; experimental; PMID:11690636)
- Mycobacterium tuberculosis (strain ATCC 25618 / H37Rv): fadD6, Medium/long-chain-fatty-acid--CoA ligase FadD6 (O05307; physiological direction left-to-right; experimental; PMID:15984864); fadD19, Medium/long-chain-fatty-acid--CoA/3-oxocholest-4-en-26-oate--CoA ligase (P9WQ51; physiological direction left-to-right; experimental; PMID:15984864)
- Penicillium rubens (strain ATCC 28089 / DSM 1075 / NRRL 1951 / Wisconsin 54-1255) (Penicillium chrysogenum): aclA, Acyl-CoA ligase (B6HQT0; physiological direction left-to-right; experimental; PMID:19833221); phl, Phenylacetyl-CoA ligase (B6HVC6; physiological direction left-to-right; experimental; PMID:18834333)
- Rattus norvegicus (Rat): Acsm2, Acyl-coenzyme A synthetase ACSM2, mitochondrial (O70490; physiological direction left-to-right; by similarity); Acsl6, Long-chain-fatty-acid--CoA ligase 6 (P33124; physiological direction left-to-right; experimental; PMID:8973631); Acsm4, Acyl-coenzyme A synthetase ACSM4, mitochondrial (Q7TN78; physiological direction left-to-right; experimental; PMID:12709059)
- Saccharomyces cerevisiae (strain ATCC 204508 / S288c) (Baker's yeast): FAA2, Long-chain-fatty-acid--CoA ligase 2 (P39518; physiological direction left-to-right; experimental; PMID:8206942)

Literature: PMID:15213221, PMID:12366803, PMID:18267944, PMID:8973631, PMID:8206942, PMID:11470804, PMID:12709059
